ANPEP
Organism: Homo sapiens
Protein name: Aminopeptidase N

Ligands in cell-cell communication lists:
1. AGT (Angiotensinogen): listed by NicheNet v1; predicted